RHEA:45104: mitomycin 6-O-methyltransferase

Enzyme classification: EC 2.1.1.316, mitomycin 6-O-methyltransferase
Equation: 6-demethylmitomycin A + S-adenosyl-L-methionine = mitomycin A + S-adenosyl-L-homocysteine
Left side:
- 6-demethylmitomycin A [7-demethylmitomycin A(2−)]: CHEBI:84955; formula C15H15N3O6, charge -2; SMILES CO[C@@]12[C-](COC(N)=O)C3=C(C(=O)C(C)=C([O-])C3=O)N1C[C@@H]1N[C@@H]12
- S-adenosyl-L-methionine [S-adenosyl-L-methionine zwitterion]: CHEBI:59789; formula C15H23N6O5S, charge 1; SMILES C[S+](CC[C@H]([NH3+])C(=O)[O-])C[C@H]1O[C@@H](n2cnc3c(N)ncnc32)[C@H](O)[C@@H]1O
Right side:
- mitomycin A [mitomycin A(1−)]: CHEBI:84589; formula C16H18N3O6, charge -1; SMILES COC1=C(C)C(=O)C2=C(C1=O)[C-](COC(N)=O)[C@@]1(OC)[C@H]3N[C@H]3CN21
- S-adenosyl-L-homocysteine [S-adenosyl-L-homocysteine zwitterion]: CHEBI:57856; formula C14H20N6O5S, charge 0; SMILES Nc1ncnc2c1ncn2[C@@H]1O[C@H](CSCC[C@H]([NH3+])C(=O)[O-])[C@@H](O)[C@H]1O
Reaction SMILES (left to right): [H][C@]12N[C@@]1([H])CN1C3=C(C(=O)C([O-])=C(C)C3=O)[C-](COC(N)=O)[C@]12OC.C[S+](CC[C@H]([NH3+])C(=O)[O-])C[C@H]1O[C@@H](N2C=NC3=C2N=CN=C3N)[C@H](O)[C@@H]1O>>[H][C@]12N[C@@]1([H])CN1C3=C(C(=O)C(OC)=C(C)C3=O)[C-](COC(N)=O)[C@]12OC.NC1=NC=NC2=C1N=CN2[C@@H]1O[C@H](CSCC[C@H]([NH3+])C(=O)[O-])[C@@H](O)[C@H]1O
Status: approved, chemically balanced.
Cross-references: MetaCyc RXN-16271; KEGG R11191

Enzymes curated in Swiss-Prot (1 proteins, 1 organisms):
- Streptomyces lavendulae: mmcR, Mitomycin biosynthesis 6-O-methyltransferase (Q9X5T6; experimental; PMID:17461583)

Literature: PMID:17461583, PMID:21538548
